AHCYL1: pathway-derived functional interactions
Reactome functional interaction network. Organism: Homo sapiens.

- AHCYL1 is acted on by [expression control] RAD21.
- AHCYL1 is functionally linked, without direction, to [same complex, same reaction, shared input] ITPR1, ITPR2, ITPR3.